# SETD1A
Organism: Homo sapiens
Identifier: O15047
Protein name: Histone-lysine N-methyltransferase SETD1A

Regulation collected from pathway and interaction resources:
1. Signalling regulators without a cited paper, each acts on SETD1A: ATM [SPIKE]
2. Binding partners, no direction known: CXXC1 [BioGRID, HINT, SPIKE; PMID 19951360, 23453808, 23870121, 26496610, 33961781, 18082152, 18680430]; HCFC1 [SPIKE; PMID 12670868, 17145710]; RBBP5 [BioGRID, HINT, IntAct; PMID 22147691, 23453808, 23870121, 27563068, 33961781]; WDR5 [ELM, HINT, Lit-BM-17; PMID 22266653, 22665483, 15960975, 23453808, 23870121, 27563068, 33961781, 16253997, 17355966, 20305087, 26186194, 27705803]

Intercellular roles and location: intracellular, receptor